# tenuazonic acid synthetase
KEGG ortholog K22581
Symbol: TAS1
EC: 6.3.2.50

## Reactions catalysed
- ATP + L-Isoleucine + Acetoacetyl-CoA <=> AMP + Diphosphate + Tenuazonic acid + CoA (R11723)

## Functional classification
- KEGG Orthology (KO) > Not Included in Pathway or Brite > Unclassified: metabolism > Enzymes with EC numbers
- Enzymes > 6. Ligases > 6.3  Forming carbon-nitrogen bonds > 6.3.2  Acid-D-amino-acid ligases (peptide synthases) > 6.3.2.50  tenuazonic acid synthetase

## Cross-references
- COG: COG1020 COG3321

## References
- Yun CS et al. Biosynthesis of the mycotoxin tenuazonic acid by a fungal NRPS-PKS hybrid enzyme. Nat Commun 6:8758 (2015) doi:10.1038/ncomms9758
